Organism: Xanthomonas campestris pv. campestris (strain ATCC 33913 / DSM 3586 / NCPPB 528 / LMG 568 / P 25)

Sub-pathway: CMP-3-deoxy-D-manno-octulosonate from 3-deoxy-D-manno-octulosonate and CTP
Step 1 of 1: 3-deoxy-manno-octulosonate cytidylyltransferase, gene kdsB (XCC2118), UniProt Q8P8W6, EC 2.7.7.38
  3-deoxy-alpha-D-manno-oct-2-ulosonate + CTP = CMP-3-deoxy-beta-D-manno-octulosonate + diphosphate [RHEA:23448]
  Location: Cytoplasm
  Evidence for the pathway: by sequence model

Pathway: CMP-3-deoxy-D-manno-octulosonate biosynthesis (nucleotide-sugar biosynthesis) in Xanthomonas campestris pv. campestris (strain ATCC 33913 / DSM 3586 / NCPPB 528 / LMG 568 / P 25).
